Left side:
- an N-acyleicosasphinganine [C20 dihydroceramide]: CHEBI:71984; formula C21H42NO3R, charge 0; SMILES *C(=O)N[C@@H](CO)[C@H](O)CCCCCCCCCCCCCCCCC
- O2 [dioxygen]: CHEBI:15379; formula O2, charge 0; SMILES O=O
- 2 x Fe(II)-[cytochrome b5]: GENERIC:10438; reactive part Fe(2+) (CHEBI:29033)
- 2 x H(+) [hydron]: CHEBI:15378; formula H, charge 1; SMILES [H+]
Right side:
- N-acyl-4-hydroxyeicosasphinganine [C20 phytoceramide]: CHEBI:71985; formula C21H42NO4R, charge 0; SMILES *C(=O)N[C@@H](CO)[C@H](O)[C@H](O)CCCCCCCCCCCCCCCC
- H2O [water]: CHEBI:15377; formula H2O, charge 0; SMILES O
- 2 x Fe(III)-[cytochrome b5]: GENERIC:10439; reactive part Fe(3+) (CHEBI:29034)
Reaction SMILES (left to right): *C(=O)N[C@@H](CO)[C@H](O)CCCCCCCCCCCCCCCCC.[Fe+2].[Fe+2].O=O.[H+].[H+]>>*C(=O)N[C@@H](CO)[C@H](O)[C@H](O)CCCCCCCCCCCCCCCC.[Fe+3].[Fe+3].[H]O[H]
Status: approved, chemically balanced.

Enzymes curated in Swiss-Prot (1 proteins, 1 organisms):
- Saccharomyces cerevisiae (strain ATCC 204508 / S288c) (Baker's yeast): SUR2, Sphingolipid C4-hydroxylase SUR2 (P38992; physiological direction left-to-right; experimental; PMID:9556590)

Literature: PMID:9556590

These participants make up RHEA:55476: an N-acyleicosasphinganine + 2 Fe(II)-[cytochrome b5] + O2 + 2 H(+) = N-acyl-4-hydroxyeicosasphinganine + 2 Fe(III)-[cytochrome b5] + H2O
Gene Ontology function: GO:0102772 sphingolipid C4-monooxygenase activity
Specific form of: a dihydroceramide + 2 Fe(II)-[cytochrome b5] + O2 + 2 H(+) = a phytoceramide + 2 Fe(III)-[cytochrome b5] + H2O (RHEA:55808)
